Nr2f2 (MGI:MGI:1352452)
GO-CAM causal activity model. Organism: Mus musculus.

Annotated activities:
- Nr2f2 has DNA binding [PMID 16912278]
- Nr2f2 acts causally upstream of or within regulation of transcription by RNA polymerase II [PMID 19796622]
- Nr2f2 acts causally upstream of or within neuron migration (occurs in cerebral cortex marginal layer; results in movement of interneuron) [PMID 15548577]
- Nr2f2 acts causally upstream of or within fertilization [PMID 17404209]
- Nr2f2 acts causally upstream of or within anterior/posterior pattern specification (occurs in stomach) [PMID 15829524]
- Nr2f2 acts causally upstream of or within skeletal muscle tissue development (results in development of diaphragm) [PMID 16251273]
- Nr2f2 acts causally upstream of or within forebrain development (results in development of cerebral cortex marginal layer) [PMID 15548577]
- Nr2f2 acts causally upstream of or within maternal placenta development [PMID 17404209]
- Nr2f2 acts causally upstream of or within negative regulation of transcription by RNA polymerase II (input Pou5f1) [PMID 7823919]
- Nr2f2 acts causally upstream of or within placenta blood vessel development [PMID 17404209]
- Nr2f2 acts causally upstream of or within trophoblast giant cell differentiation [PMID 17404209]
- Nr2f2 acts causally upstream of or within radial pattern formation (occurs in stomach epithelium) [PMID 15829524]
- Nr2f2 acts causally upstream of or within radial pattern formation (occurs in stomach) [PMID 15829524]
- Nr2f2 acts causally upstream of or within neuron migration (occurs in cerebral cortex marginal layer; results in movement of CNS neuron (sensu Vertebrata)) [PMID 15548577]
- Nr2f2 acts causally upstream of or within blood vessel morphogenesis [PMID 15875024]
- Nr2f2 acts causally upstream of or within in utero embryonic development [PMID 17404209]
- Nr2f2 has sequence-specific DNA binding; input Pou5f1 [PMID 7823919]
Other statements:
- Nr2f2 (located in nucleus (part of cerebral cortex; part of GABAergic neuron)) [PMID 15548577]
- Nr2f2 (located in nucleus (part of interneuron; part of cerebral cortex)) [PMID 15548577]
- Nr2f2 (located in nucleus) [PMID 24466353]